MNXR103858: RE3264

Reaction: 12-O-D-Glucuronoside-13-hydroxyoctadec-9Z-enoate (MNXM1101981) + UDP (MNXM1102128) = UDP-alpha-D-glucuronate (MNXM1104890) + 12,13-dihydroxy-(9Z)-octadecenoate (MNXM1370724) + H(+) (MNXM1)
Mass and charge balanced.
Compounds:
- 12-O-D-Glucuronoside-13-hydroxyoctadec-9Z-enoate (MNXM1101981; chebi:176172), C24H42O10, charge 0, SMILES CCCCC[C@@H](O[C@@H]1O[C@@H](C(=O)O)[C@@H](O)[C@@H](O)[C@H]1O)[C@H](O)C/C=C\CCCCCCCC(=O)O
- UDP (MNXM1102128; chebi:58223), C9H11N2O12P2, charge -3, SMILES O=C1C=CN([C@@H]2O[C@H](COP(=O)([O-])OP(=O)([O-])[O-])[C@@H](O)[C@H]2O)C(=O)N1
- UDP-alpha-D-glucuronate (MNXM1104890; chebi:58052), C15H19N2O18P2, charge -3, SMILES O=C1C=CN([C@@H]2O[C@H](COP(=O)([O-])OP(=O)([O-])O[C@H]3O[C@H](C(=O)[O-])[C@@H](O)[C@H](O)[C@H]3O)[C@@H](O)[C@H]2O)C(=O)N1
- 12,13-dihydroxy-(9Z)-octadecenoate (MNXM1370724; chebi:84028), C18H33O4, charge -1, SMILES CCCCCC(O)C(O)C/C=C\CCCCCCCC(=O)[O-]
- H(+) (MNXM1; mnx:PROTON), H, charge 1, SMILES [H+]

The same reaction in each source database:
- BiGG RE3264R (RE3264): H+ + UDP C9H11N2O12P2 + 12-O-D-glucuronoside-13-hydroxyoctadec-9Z-enoate = UDP-D-glucuronate + 12,13-hydroxyoctadec-9(Z)-enoate
